Reaction: Fe(III)hydroxamate [side 1] = Fe(III)hydroxamate [side 2]
Mass and charge balanced. Transport between compartments.

The same reaction in each source database:
- BiGG: Fe(III)hydroxamate [model boundary] = Fe(III)hydroxamate [extracellular]

Names: Fe(III)hydroxamate exchange

Source identifiers: BiGG EX_fe3hox_e
MetaNetX MNXR142961
